MNXR97702: Dolichyl-beta-D-glucosyl-phosphate dolichylphosphohydrolase (CHO)

Reaction: D-glucose + Dolichol phosphate = Dolichyl beta-D-glucosyl phosphate + H2O
Not balanced or not checked.
Compounds:
- D-glucose (MNXM1364061; chebi:4167), C6H12O6, charge 0, SMILES OC[C@H]1OC(O)[C@H](O)[C@@H](O)[C@@H]1O
- Dolichol phosphate (MNXM51499; hmdb:HMDB0006353), C15H29O4P, charge 0, SMILES CC(C)=CCC/C(C)=C/CCC(C)CCOP(=O)(O)O
- Dolichyl beta-D-glucosyl phosphate (MNXM1375; biggM:dolglcp)
- H2O (WATER; mnx:WATER), H2O, charge 0, SMILES [H]O[H]

The same reaction in each source database:
- BiGG DOLGPP_er (Dolichyl-beta-D-glucosyl-phosphate dolichylphosphohydrolase (CHO)): Dolichol phosphate C15H27O4P + H+ + D-Glucose = H2O H2O + Dolichyl beta-D-glucosyl phosphate
